# Cimicosis
KEGG disease H02416
Category: Parasitic infectious disease

Cimicosis is an ectoparasitosis caused by the bite of bed bugs, belonging to the family Cimicidae. Although the Cimicidae comprises more than 90 species, only two species, Cimex lectularius and C. hemipterus, readily feed on humans. Evidence for disease transmission by this blood-sucking insect is lacking.

Pathogens
* Cimex lectularius
* Cimex hemipterus

Classification
* Human diseases in ICD-11 classification > 01 Certain infectious or parasitic diseases > Parasitic diseases > Infestations by ectoparasites > 1G06  Cimicosis
* Genome-based classification of infectious diseases > Parasitic infections (animals) > Infections caused by arthropods

Comment
* With increased international travel, pesticide resistance, and the banning of DDT [CPD:C04623] in the last decade, bedbugs have reemerged worldwide.

Cross-references
* ICD-11: 1G06

References
* Goddard J and deShazo R. Bed bugs (Cimex lectularius) and clinical consequences of their bites. JAMA 301:1358-66 (2009) doi:10.1001/jama.2009.405
* Criado PR et al. Bedbugs (Cimicidae infestation): the worldwide renaissance of an old partner of human kind. Braz J Infect Dis 15:74-80 (2011) doi:10.1016/s1413-8670(11)70144-1
* Rahlenbeck S et al. On the rise worlwide: Bed Bugs and Cimicosis. British Journal of Medical Practitioners, September 9 (2016)
* Ibrahim O et al. Bedbugs: Helping your patient through an infestation. Cleve Clin J Med 84:207-211 (2017) doi:10.3949/ccjm.84a.15024
